Regulon: cg2118 regulon
Species: Corynebacterium glutamicum ATCC 13032
Database: CoryneRegNet 7

Repressed targets (5):
Operon starting at cg2118
  - cg2118: experimental, PMID 18174145
  - pfkB (cg2119): experimental, PMID 18174145
  - ptsF (cg2120): experimental, PMID 18174145
- ptsH (cg2121): experimental, PMID 18174145
- ptsI (cg2117): experimental, PMID 18174145
